Phosphatidylinositol 3,4,5-trisphosphate 3-phosphatase and dual-specificity protein phosphatase PTEN (PTEN, UniProt P60484)

Organism: Homo sapiens
EC: 3.1.3.16; 3.1.3.48; 3.1.3.67

Function:
Tumor suppressor. Acts as a dual-specificity protein phosphatase, dephosphorylating tyrosine-, serine- and threonine-phosphorylated proteins. Also acts as a lipid phosphatase, removing the phosphate in the D3 position of the inositol ring from phosphatidylinositol 3,4,5-trisphosphate, phosphatidylinositol 3,4-diphosphate, phosphatidylinositol 3-phosphate and inositol 1,3,4,5-tetrakisphosphate with order of substrate preference in vitro PtdIns(3,4,5)P3 > PtdIns(3,4)P2 > PtdIns3P > Ins(1,3,4,5)P4. The lipid phosphatase activity is critical for its tumor suppressor function. Antagonizes the PI3K-AKT/PKB signaling pathway by dephosphorylating phosphoinositides and thereby modulating cell cycle progression and cell survival. The unphosphorylated form cooperates with AIP1 to suppress AKT1 activation. Dephosphorylates tyrosine-phosphorylated focal adhesion kinase and inhibits cell migration and integrin-mediated cell spreading and focal adhesion formation. Plays a role as a key modulator of the AKT-mTOR signaling pathway controlling the tempo of the process of newborn neurons integration during adult neurogenesis, including correct neuron positioning, dendritic development and synapse formation. May be a negative regulator of insulin signaling and glucose metabolism in adipose tissue. The nuclear monoubiquitinated form possesses greater apoptotic potential, whereas the cytoplasmic nonubiquitinated form induces less tumor suppressive ability.

Reactions catalysed:
PIP3(16:0/18:1(9Z)) + Water => PIP2[4,5](16:0|18:1(9z)) + Phosphate
PIP3(16:0/18:1(9Z)) + Water => PIP2[4,5](16:0/18:1(9Z))  + Phosphate

Reactions it takes part in:
Phosphatidylinositol 3,4,5-trisphosphate 3-phosphatase and dual-specificity protein phosphatase PTEN => PIP3